Organism: Oryza sativa

Steps, following the curated links (steps without a link are placed after those that make their inputs):

Step 1: Transcription of RBOH
Reaction: RBOHH (LOC4352439) (DNA) -> RBOHH (RNA)
Location: nucleoplasm
Activated by: ethylene [cytosol]
Where:
  ethylene = ethene
Leads to: step 2, step 4

Step 2: RBOH synthesis and localization
Reaction: 2 RBOHH (RNA) [nucleoplasm] -> RBOHH (Os12g0541300) [plasma membrane]

Step 3: RBOHs generate superoxide from oxygen in plasma membrane
Reaction: O2 + NADPH -> NADP+ + H+ + O2.-
Location: cytosol
Catalyst: RBOHH (Os12g0541300) [plasma membrane], superoxide-generating NAD(P)H oxidase activity (EC 1.6.3)
Where:
  O2.- = superoxide
Leads on, in another pathway, to: Superoxide dismutase cytosol

Step 4: Phosphorylation of RBOHH
Reaction: ATP [cytosol] + RBOHH (Os12g0541300) [plasma membrane] -> ADP [cytosol] + phospho-RBOHH (Os12g0541300) [plasma membrane]
Catalyst: CPK 5/13 [cytosol], obsolete calcium-dependent protein kinase activity
Where:
  phospho-RBOHH (Os12g0541300): with phosphorylated residue
  CPK 5/13 = any of CPK13, CPK5

Step 5: Expression of peroxidases
Outputs: Class III peroxidase
Location: extracellular region
Activated by: EGT2TF complex [nucleoplasm]
Where:
  Class III peroxidase = any of OsPRX105, OsPRX12 (Os01g0326000), OsPRX120, OsPRX95 (Os07g0104500)
  EGT2TF complex = complex of 8 OsEGT2 (Os12g0514600)
References, PMID: 36604847

Step 6: peroxidase (ROS generating) activity in extracellular matrix
Reaction: 2 H2O + 2 phenoxyl radical of a phenolic donor -> H2O2 + 2 phenolic donor
Location: extracellular region
Catalyst: Class III peroxidase, peroxidase activity (EC 1.11.1.7)
Prxs can function as catalytic enzymes that oxidize phenolic compounds while consuming hydrogen peroxide and/or as generators of reactive oxygen species. Prxs are involved in lignification, cell elongation, stress defense and seed germination.
Where:
  phenoxyl radical of a phenolic donor = phenolic radical donor
References, PMID: 26542837
Leads on, in another pathway, to: peroxidase (oxidase) activity in extracellular matrix

Step 7: RBOH generate superoxide from oxygen in plastid
Reaction: NADPH [plastid stroma] + 2 O2 [plastid] -> H+ [plastid stroma] + NADP+ [plastid stroma] + 2 O2.- [chloroplast]
Catalyst: RBOH / NADPH oxidase [chloroplast thylakoid membrane], superoxide-generating NAD(P)H oxidase activity (EC 1.6.3)
RBOHB is downregulated in response to submergence, but upregulated in response to pathogens.
Where:
  RBOH / NADPH oxidase = any of RBOHE, RBOHF
Leads on, in another pathway, to: Superoxide dismutase plastid

Step 8: RBOHs generate superoxide from oxygen during respiration in the mitochondria
Reaction: NADPH + 2 O2 -> H+ + NADP+ + 2 O2.-
Location: mitochondrial matrix
Catalyst: RBOH / NADPH oxidases [mitochondrion], superoxide-generating NAD(P)H oxidase activity (EC 1.6.3)
RBOHB is downregulated in response to submergence, but upregulated in response to pathogens.
Where:
  RBOH / NADPH oxidases = any of RBOHA, RBOHC (OsRBOH5), RBOHG
Leads on, in another pathway, to: Superoxide dismutase mt

Members (15): CPK13, CPK5, LOC4352439, Os01g0326000, Os07g0104500, Os12g0514600, Os12g0541300, OsPRX105, OsPRX120, OsRBOH5, RBOHA, RBOHE, RBOHF, RBOHG, RBOHH

These steps make up the pathway: Generation of superoxide radicals
Plant Reactome R-OSA-9607185

Part of: Reactive oxygen species (ROS) homeostasis

Reactive Oxygen Species (O2-, H2O2, and hydroxyl radical) are produced in the living cell in response to various metabolic activities, and in response to stress conditions. In plants, the majority of the ROS are produced in chloroplast during the light cycle of photosynthesis and in mitochondria during respiration. The increased amounts of intracellular ROS have been associated with cellular damage. However, recent studies suggest that ROS acts as a signaling molecule (secondary messenger) in numerous biological processes that involve programmed cell Death, seed development, root hair growth and elongation, plant defense, and acclimation to different abiotic stresses (drought, waterlogging conditions/submergence, salinity, heat, etc.). Under submergence, ethylene induces expression of RBOH gene (NADH oxidases). RBOHH protein is subsequently activated/phosphorylated by CDPK5 and/or CDPK13 and then produces O2-. This O2-. is spontaneously or enzymatically converted to H2O2, which diffuses or is transported into the cytosol. H2O2 participates in hypoxia signal transduction to modulate the expression of a set of genes encoding heat-shock proteins and other groups of ROS-mediated proteins. In addition, peroxidases play a role in the generation and neutralization of ROS during root growth.
References, PMID: 28351990, 29662499, 10029572